alpha-Kdo-(2->4)-alpha-Kdo-(2->6)-lipid A form A (P. putida) (cpd46250) in ModelSEED biochemistry

formula C96H168N2O40P2, charge -6, mass 2052.32; SMILES CCCCCCCCCCCC(=O)O[C@H](CCCCCCCCC)CC(=O)N[C@H]1[C@H](OC[C@H]2O[C@H](OP(=O)([O-])[O-])[C@H](NC(=O)C[C@@H](CCCCCCCCC)OC(=O)[C@@H](O)CCCCCCCCCC)[C@@H](OC(=O)C[C@H](O)CCCCCCC)[C@@H]2O)O[C@H](CO[C@]2(C(=O)[O-])C[C@@H](O[C@]3(C(=O)[O-])C[C@@H](O)[C@@H](O)[C@@H]([C@H](O)CO)O3)[C@@H](O)[C@@H]([C@H](O)CO)O2)[C@@H](OP(=O)([O-])[O-])[C@@H]1OC(=O)C[C@H](O)CCCCCCC; InChIKey UELNRKCJROZCIY-UVQJVSTKSA-H

MetaCyc CPD-22413

Formed in:
- O2 + 2-Oxoglutarate + alpha-Kdo-(2->4)-alpha-Kdo-(2->6)-lipid A form C (P. putida) => CO2 + Succinate + alpha-Kdo-(2->4)-alpha-Kdo-(2->6)-lipid A form A (P. putida) (rxn58153)
Consumed in:
- H2O + alpha-Kdo-(2->4)-alpha-Kdo-(2->6)-lipid A form A (P. putida) => H+ + (3R)-3-hydroxydecanoic acid + alpha-Kdo-(2->4)-alpha-Kdo-(2->6)-lipid A form B (P. putida) (rxn59611)